PMID:26023097 - KRC
Organism: Mus musculus
Type: Gene Ontology causal activity model
NOT FOR PRODUCTION: Ift27 annotations are duplicate of some from model PMID-26023097-KRC Ift27 & Hspb11, but Ift22 annotations are fake to use a different gene name to help distinguish what is/is not propagating in Annotation Preview

Activities:
1. activity of Ift27 [mutant phenotype: PMID 26023097]
   part of: keratinocyte development (occurs in hair follicular keratinocyte; occurs in skin) [PMID 26023097]

2. activity of Ift22 [mutant phenotype: PMID 26023097]
   part of: keratinocyte development (occurs in skin; occurs in hair follicular keratinocyte) [PMID 26023097]

Gene products: Ift22, Ift27